Tyrosine
Danio rerio, Comparative Toxicogenomics Database, MeSH D014443

Effects on cell and tissue processes:
- [4-bromo-2-(4-chlorophenyl)-5-(trifluoromethyl)-1H-pyrrole-3-carbonitrile affects amino acid biosynthetic process] which results in decreased abundance of Tyrosine, in Embryo, Nonmammalian (PMID 33027873)
- [Propylthiouracil affects amino acid metabolic process] which results in increased abundance of Tyrosine, in Embryo, Nonmammalian (PMID 37236578)
- [prothioconazole affects regulation of cellular amino acid metabolic process] which results in increased abundance of Tyrosine, in Embryo, Nonmammalian (PMID 31574395)
